Left side:
- cholesterol: CHEBI:16113; formula C27H46O, charge 0; SMILES CC(C)CCC[C@@H](C)[C@H]1CC[C@H]2[C@@H]3CC=C4C[C@@H](O)CC[C@]4(C)[C@H]3CC[C@]12C
- reduced [NADPH--hemoprotein reductase]: GENERIC:11964; reactive part FMNH2 (CHEBI:57618)
- O2 [dioxygen]: CHEBI:15379; formula O2, charge 0; SMILES O=O
Right side:
- (22R)-hydroxycholesterol [(22R)-22-hydroxycholesterol]: CHEBI:67237; formula C27H46O2, charge 0; SMILES CC(C)CC[C@@H](O)[C@@H](C)[C@H]1CC[C@H]2[C@@H]3CC=C4C[C@@H](O)CC[C@]4(C)[C@H]3CC[C@]12C
- oxidized [NADPH--hemoprotein reductase]: GENERIC:11965; reactive part FMN (CHEBI:58210)
- H2O [water]: CHEBI:15377; formula H2O, charge 0; SMILES O
- H(+) [hydron]: CHEBI:15378; formula H, charge 1; SMILES [H+]
Reaction SMILES (left to right): [H][C@@]12C/C=C3/C[C@@H](O)CC[C@]3(C)[C@@]1([H])CC[C@@]1(C)[C@@]2([H])CC[C@]1([H])[C@H](C)CCCC(C)C.CC1=C(C)C=C2C(=C1)NC1=C(NC(=O)NC1=O)N2C[C@H](O)[C@H](O)[C@H](O)COP(=O)([O-])[O-].O=O>>[H][C@@]12C/C=C3/C[C@@H](O)CC[C@]3(C)[C@@]1([H])CC[C@@]1(C)[C@@]2([H])CC[C@]1([H])[C@H](C)[C@H](O)CCC(C)C.CC1=C(C)C=C2C(=C1)/N=C1/C(=O)[N-]C(=O)N=C1N2C[C@H](O)[C@H](O)[C@H](O)COP(=O)([O-])[O-].[H]O[H].[H+]
Status: approved, chemically balanced.

Enzymes curated in Swiss-Prot (2 proteins, 2 organisms):
- Homo sapiens (Human): CYP3A4, Cytochrome P450 3A4 (P08684; physiological direction left-to-right; experimental; PMID:21576599)
- Paris polyphylla (Love apple) (Daiswa polyphylla): CYP90B27, Cholesterol 22-hydroxylase CYP90B27 (A0A5A4DV62; physiological direction left-to-right; experimental; PMID:30268044)

Literature: PMID:30268044, PMID:21576599

These participants make up RHEA:46140: cholesterol + reduced [NADPH--hemoprotein reductase] + O2 = (22R)-hydroxycholesterol + oxidized [NADPH--hemoprotein reductase] + H2O + H(+)
Cross-references: MetaCyc RXN18C3-235
